EC 2.7.1.91: sphinganine kinase (BRENDA) (part 2 of 11)
Reaction: ATP + sphinganine = ADP + sphinganine 1-phosphate
Substrates and products in Homo sapiens: ATP + FTY720 -> ADP + ? [Taha 2006b]; ATP + phytosphingosine -> ADP + phytosphingosine 1-phosphate [Taha 2006b]; ATP + sphinganine -> ADP + sphinganine 1-phosphate (SK2 has a higher substrate affinity to sphinganine than to sphingosine) [Taha 2006b]; shows no activity towards DL-threo-dihydrosphingosine, dimethylsphingosine, C2-ceramide, dioleoylacylglycerol, or phosphatidylserine [Taha 2006b]; ATP + sphingosine <=> ADP + sphingosine 1-phosphate [Don 2007]; ATP + N-[7-(4-nitrobenzo-2-oxa-1,3-diazole)]-6-aminocaproyl-D-erythro-sphingosine -> ADP + N-[7-(4-nitrobenzo-2-oxa-1,3-diazole)]-6-aminocaproyl-D-erythro-sphingosine 1-phosphate [Don 2009]; ATP + fluorescein-labeled sphingosine -> ADP + fluorescein-labeled sphingosine 1-phosphate [Xiang 2009]; ATP + (2R)-2-amino-2-[5-(4-octylphenyl)-1H-imidazol-2-yl]propan-1-ol -> ADP + (2R)-2-amino-2-[5-(4-octylphenyl)-1H-imidazol-2-yl]propyl dihydrogen phosphate (approximately 20% the activity of sphingosine at isoformSPHK2; product: product is a sphingosine 1-phosphate receptor prodrug) [Foss 2009]; ATP + 2-amino-2-[4-(4-octylphenyl)-1,3-oxazol-2-yl]propan-1-ol -> ADP + 2-amino-2-[4-(4-octylphenyl)-1,3-oxazol-2-yl]propyl dihydrogen phosphate (good substrate of isoform SPHK2; product: product is a sphingosine 1-phosphate receptor prodrug) [Foss 2009]; ATP + 2-amino-2-[5-(4-octylphenyl)-1,2,4-oxadiazol-3-yl]propan-1-ol -> ADP + 2-amino-2-[5-(4-octylphenyl)-1,2,4-oxadiazol-3-yl]propyl dihydrogen phosphate (moderate activity at isoform SPHK2, it is the only alcohol in the series to have significant activity at isoform SPHK1; product: product is a sphingosine 1-phosphate receptor prodrug) [Foss 2009]; ATP + (2R)-2-amino-4-(4-heptoxyphenyl)-2-methylbutan-1-ol -> ADP + (2R)-2-amino-4-(4-heptoxyphenyl)-2-methylbutyl dihydrogen phosphate (isoform SPHK2 is 6fold more efficient than SPHK1 in phosphorylating; product: product is a nanomolar agonist of sphingosine 1-phsphate receptor 1, whereas the (2S)-enantiomer is much weaker) [Högenauer 2008]; ATP + (2R,3R)-3-amino-5-(4-heptoxyphenyl)-3-methylpentan-2-ol -> ADP + (2R,3R)-3-amino-5-(4-heptoxyphenyl)-3-methylpentan-2-yl dihydrogen phosphate (no substrate for SPHK1, phosphorylated by SPHK2 at low rates; product: product is a potent agonist of sphingosine 1-phsphate receptor 1) [Högenauer 2008]; ATP + FTY720 -> ADP + FTY720 1-phosphate (FTY720 is stereoselectively phosphorylated to the active principle (S)-FTY720-phosphate which binds to four of the five known sphingosine-1-phosphate receptors. The introduction of a second stereocenter in the amino alcohol head group of FTY720-like compounds has a strong effect on the phosphorylation efficiency and selectivity by SPHKs and on transiently decreasing peripheral lymphocyte counts in vivo) [Högenauer 2008]
Substrates and products in Homo sapiens: use of an automated single-cell capillary electrophoresis system to characterize the sphingosine-1-phosphate pathway in single primary human NK cells from peripheral blood, method development, overview. The automated single-cell CE system increases throughput 100fold compared to that attained by non-automated systems, permitting the analysis of sufficiently large sample sizes to identify statistically significant differences of sphingosine-1-phosphate pathway signaling [Dickinson 2015]; ATP + D-erythro-sphingosine -> ADP + D-erythro-sphingosine 1-phosphate (product: nucleotide binding in the cleft between the N-terminal domain and C-terminal domain) [Wang 2013]; ATP + 7-nitro-2-1,3-benzoxadiazol-4-yl-labeled sphingosine -> ADP + 7-nitro-2-1,3-benzoxadiazol-4-yl-labeled sphingosine 1-phosphate [Kashem 2016]; ATP + sphingosine-fluorescin -> ADP + sphingosine 1-phosphate [Kashem 2016]; ATP + NBD-sphingosine -> ADP + NBD-sphingosine 1-phosphate [Vettorazzi 2020]
Cofactors in Homo sapiens: ATP [Roberts 2004, Meacci 2004, Kim 2005, Kee 2005, Kono 2007, Cuvillier 2007, Akao 2006, Huwiler 2006, Francy 2007, Doell 2007, Taha 2006a, Leclerq 2006, Taha 2006b, Don 2007, Kusner 2007, Radeff-Huang 2007, Kohno 2006, Dickinson 2015, Adada 2013, Baek 2013, Patwardhan 2015, Wang 2013]; ATP (binding site of SPHK1: involves Gly82, nucleotide binding also involved the SGDGX17-21K motif in the C2-region) [Baumruker 2005]; GTP (utilized by isozyme SPHK1) [Baumruker 2005]; ATP (binding site contain the GGDGX20K motif) [Billich 2003]; ATP (binding site contains the GGDGX20K motif) [Billich 2003]
Metals and ions in Homo sapiens: Mg2+ (stimulation at concentration equimolar to ATP) [Stoffel 1973b]; Mn2+ (stimulation at concentration equimolar to ATP) [Stoffel 1973b]; Ca2+ (less stimulating than Mg2+, Mn2+) [Pitson 2000]; Mg2+ (highest activity with) [Pitson 2000]; Mn2+ (less stimulating than Mg2+) [Pitson 2000]; Mg2+ [Roberts 2004, Kim 2005]; K+ (increasing KCl concentration stimulates activity) [Taha 2006b]; Mg2+ (highest activity in the presence of Mg2+) [Taha 2006b]; Mn2+ [Taha 2006b]; Na+ (increasing NaCl concentration stimulates activity) [Taha 2006b]; Mg2+ (required, binding structure, overview) [Wang 2013]; Mg2+ (required for activity) [Kashem 2016]; Mg2+ (20 mM used in assay conditions) [Tangadanchu 2020]; Mg2+ (required) [Worrell 2019]
Activators (+) in Homo sapiens: solubilization in Triton X-100 results in higher activity compared to bovine serum albumin [Roberts 2004]; phorbol 12-myristate 13-acetate [Roberts 2004]; TNF-alpha [Roberts 2004, Baumruker 2005]; G-protein-coupled receptor agonists [Baumruker 2005]; growth factors (platelet- and nerve-derived growth factors) [Baumruker 2005]; immunoglobulins E and G [Baumruker 2005]; selective activation mechanism of isozymes, overview, isozyme SPHK2 is activated by high ionic strength [Baumruker 2005]; muscarinic acetylcholine agonists [Baumruker 2005]; sphingosine 1-phosphate [Baumruker 2005]; Triton X-100 (isozyme SPHK1) [Baumruker 2005]; SPHK2 is not activated by transforming growth factor beta1 [Kono 2007]; transforming growth factor beta1 (5ng/ml) [Kono 2007]; camptothecin (0.003 mM camptothecin induces marked elevation of SPHK activity, reaching a maximal level with approximately 250% of the control untreated cells at 36 h) [Akao 2006]; 12-O-tetradecanoylphorbol-13-acetate (50 nM, maximum increase in activity after 24 h) [Huwiler 2006]; histamine (0.001 mM, up to 5fold increase of activity after 20 h) [Huwiler 2006]; not activated by histamine or 12-O-tetradecanoylphorbol-13-acetate [Huwiler 2006]; not activated by prolactin [Doell 2007]; prolactin [Doell 2007]; cardiolipin [Taha 2006b]; not affected by bovine serum albumin [Taha 2006b]; not stimulated by phosphatidylcholine or phosphatidylethanolamine [Taha 2006b]; phosphatidic acid [Taha 2006b]; phosphatidylinositol [Taha 2006b]; phosphatidylinositol bisphosphate [Taha 2006b]; phosphatidylserine [Taha 2006b]; Triton X-100 [Taha 2006b]; jasplakinolide (causes a 85% increase in SK activity) [Kusner 2007]; latrunculin B (causes a 38% increase in SK activity) [Kusner 2007]; tumor necrosis factor-alpha (100 ng/ml) [Radeff-Huang 2007]; tumor necrosis factor-alpha [Zhi 2006]; cholesterol (0.01 mM, isoform SphK2, 107% of initial activity) [Don 2009]; galactosylceramide (0.01 mM, isoform SphK2, 84% of initial activity, isoform SphK1, 109% of initial activity) [Don 2009]; galactosylceramide 3-sulfate (0.01 mM, isoform SphK2, 37% of initial activity, isoform SphK1, 156% of initial activity) [Don 2009]; phosphatidic acid (0.01 mM, isoform SphK2, 102% of initial activity, isoform SphK1, 265% of initial activity) [Don 2009]; phosphatidylinositol (0.01 mM, isoform SphK2,187% of initial activity) [Don 2009]; phosphatidylinositol 4-phosphate (0.01 mM, isoform SphK2, 89% of initial activity, isoform SphK1, 175% of initial activity) [Don 2009]
Activators (+) in Homo sapiens: phosphatidylserine (0.01 mM, isoform SphK2, 203% of initial activity) [Don 2009]; 11,12-epoxy-(5Z,8Z,14Z)-eicosatrienoic acid (treatment markedly augments SK activity in HUVECs. At the concentration of 1 mM, 11,12-epoxy-(5Z,8Z,14Z)-eicosatrienoic acid increases SK activity by 110% and the maximal effect on SK activation is observed at 20 min after 11,12-epoxy-(5Z,8Z,14Z)-eicosatrienoic acid addition. Inhibition of SK by a specific inhibitor, SKI-II, markedly attenuates 11,12-epoxy-(5Z,8Z,14Z)-eicosatrienoic acid-induced endothelial cell proliferation. 11,12-Epoxy-(5Z,8Z,14Z)-eicosatrienoic acid-induced activation of Akt kinase and transactivation of the epidermal growth factor receptor are also inhibited by SKI-II) [Yan 2008]; thrombin (stimulation of the lung epithelial cell line A-549 by thrombin leads to transient increase of SPHK1 activity and elevation of intracellular sphingosine 1-phosphate, abrogation of this stimulation by SPHK1-specific siRNA, pharmacological inhibition, or expression of a dominant-negative SPHK1 mutant blocks the response to thrombin. PAR-1 or thrombin-induced cytokine production and adhesion factor expression of human umbilical vein endothelial cells is also dependent on SPHK1) [Billich 2009]; N-(1,3-dihydroxyisopropyl)-2-hexyl-3-oxo-decanamide (i.e. K6PC-5, induces intracellular Ca2+ concentration oscillations in HaCaT cells. The K6PC-5-induced intracellular Ca2+ oscillations are dependent on thapsigargin-sensitive Ca2+ stores and Ca2+ entry, but independent of the classical phospholipase C-mediated pathway. K6PC-5 enhances the expression of involucrin and filaggrin, specific differentiation-associated marker proteins in HaCaT cells, whereas transfection of SphK1 siRNA blocks the increase of involucrin) [Hong 2008]; under hypoxia, isoform Sk2 shows an increase in protein level and activity, which correlates with the release of shingosine 1-phosphate into the medium [Schnitzer 2009]; heregulin (heregulin stimulates SphK1 activity only in filamin A-expressing A7 melanoma cells but not in filamin A-deficient cells and induces its translocation and colocalization with filamin A at lamellipodia. SphK1 is required for heregulin-induced migration, lamellipodia formation, activation of PAK1, and subsequent filamin A phosphorylation. Sphingosine 1-phosphate directly stimulates PAK1 kinase. Heregulin also induces colocalization of S1P1, the promotility sphingosine 1-phosphate receptor, but not S1P2, with SphK1 and filamin A at membrane ruffles) [Maceyka 2008]
Activators (+) in Homo sapiens: (4-hydroxypiperidin-1-yl)(4-octylphenyl)methanone [Baek 2013]; 2-[4-(4-octyl-1H-1,2,3-triazol-1-yl)phenyl]ethanol [Baek 2013]; 4-(4-octyl-1H-1,2,3-triazol-1-yl)phenol [Baek 2013]; 4-octyl-N-(pyridin-4-ylmethyl)benzamide [Baek 2013]; N-(4-hydroxyphenyl)-4-octylbenzamide [Baek 2013]; (2S)-2-(3-[6-[(5,5,8,8-tetramethyl-5,6,7,8-tetrahydronaphthalen-2-yl)methoxy]naphthalen-2-yl]-1,2,4-oxadiazol-5-yl)pyrrolidine-1-carboximidamide (isoform SphK2 shows 104% activity at 0.001 mM) [Congdon 2016]; (2S)-2-[3-(6-hydroxynaphthalen-2-yl)-1,2,4-oxadiazol-5-yl]pyrrolidine-1-carboximidamide (isoform SphK2 shows 106% activity at 0.001 mM) [Congdon 2016]; (2S)-2-[3-[6-(2-methoxyethoxy)naphthalen-2-yl]-1,2,4-oxadiazol-5-yl]pyrrolidine-1-carboximidamide (isoform SphK2 shows 118% activity at 0.001 mM) [Congdon 2016]; (2S)-2-[3-[6-(2-oxo-2-phenylethoxy)naphthalen-2-yl]-1,2,4-oxadiazol-5-yl]pyrrolidine-1-carboximidamide (isoform SphK2 shows 103% activity at 0.001 mM) [Congdon 2016]; (2S)-2-[3-[6-(3-methoxypropoxy)naphthalen-2-yl]-1,2,4-oxadiazol-5-yl]pyrrolidine-1-carboximidamide (isoform SphK2 shows 109% activity at 0.001 mM) [Congdon 2016]; ceramide 1-phosphate [Nishino 2019]
Inhibitors (-) in Homo sapiens: D(+)threo-Sphinganine [Stoffel 1973b]; EDTA [Stoffel 1973b, Pitson 2000]; L(-)erythro-Sphinganine [Stoffel 1973b]; L(-)threo-Sphinganine [Stoffel 1973b]; N-ethylmaleimide [Stoffel 1973b]; p-chloromercuribenzoate [Stoffel 1973b]; ADP [Pitson 2000]; dihydrosphingosine [Pitson 2000]; DL-threo-dihydrosphingosine [Pitson 2000, Kee 2005]; N,N,N-trimethylsphingosine [Pitson 2000]; N,N-dimethylsphingosine [Pitson 2000, Liu 2000, Melendez 2000, Kono 2002, Kee 2005, Baek 2013]; dihydrosphingosine (DL-threo-isomers) [Melendez 2000]; B-5354c (SPHK1, SPHK2, noncompetitive to sphingosine) [Kono 2002]; F-12509A (SPHK1, SPHK2, competitive to sphingosine) [Kono 2002]; (2R)-2-amino-4-(4-octylphenyl)butan-1-ol (i.e. (R)-2-amino-4-(4-octylphenyl)butan-1-ol, synthetic sphingosine analogue, specific inhibition of isozymes SphK1 and SphK2) [Kim 2005]; (2R,3S)-3-amino-4-morpholin-4-yl-1-phenylbutan-2-ol (i.e. (2R,3S)-3-amino-4-morpholino-1-phenylbutan-2-ol, synthetic sphingosine analogue, specific inhibition of isozymes SphK1 and SphK2) [Kim 2005]; (2S,3R)-2-amino-4-(4-octylphenyl)butane-1,3-diol (i.e. (2S,3R)-2-amino-4-(4-octylphenyl)butane-1,3-diol, synthetic sphingosine analogue, specific inhibition of isozymes SphK1 and SphK2) [Kim 2005]; (2S,3S)-2-amino-4-(4-octylphenyl)butane-1,3-diol (i.e. (2S,3S)-2-amino-4-(4-octylphenyl)butane-1,3-diol, synthetic sphingosine analogue, specific inhibition of isozymes SphK1 and SphK2) [Kim 2005]; inhibitors of isozyme SphK2 are cytotoxic, overview, inhibitory potency of the synthetic sphingosine analogues on isozymes SphK1 and SphK2, overview [Kim 2005]; N,N-dimethylsphingosine (inhibition of isozymes SphK1 and SphK2) [Kim 2005]; N-((2S,3S)-1,3-dihydroxy-4-phenylbutan-2-yl)tridecanamide (i.e. N-((2S,3S)-1,3-dihydroxy-4-phenylbutan-2-yl)tridecanamide, synthetic sphingosine analogue, specific inhibition of isozymes SphK1 and SphK2) [Kim 2005]; N-[(1R)-1-(hydroxymethyl)-3-phenylpropyl]tridecanamide (i.e. N-((R)-1-hydroxy-4-phenylbutan-2-yl)tridecanamide, synthetic sphingosine analogue, specific inhibition of isozymes SphK1 and SphK2) [Kim 2005]; N-[(1R)-3-phenyl-1-(pyrrolidin-1-ylmethyl)propyl]decanamide (i.e. N-((R)-4-phenyl-1-(pyrrolidin-1-yl)butan-2-yl)decanamide, synthetic sphingosine analogue, specific inhibition of isozymes SphK1 and SphK2) [Kim 2005]; N-[(1S)-1-methyl-3-phenylpropyl]hexadecanamide (i.e. N-((R)-1-hydroxy-4-phenylbutan-2-yl)palmitamide, synthetic sphingosine analogue, specific inhibition of isozymes SphK1 and SphK2) [Kim 2005]
Inhibitors (-) in Homo sapiens: N-[(1S,2R)-2-hydroxy-1-(hydroxymethyl)-3-phenylpropyl]hexadecanamide (i.e. N-((2S,3R)-1,3-dihydroxy-4-phenylbutan-2-yl)palmitamide, synthetic sphingosine analogue, specific inhibition of isozymes SphK1 and SphK2) [Kim 2005]; N-[(1S,2R)-2-hydroxy-1-(hydroxymethyl)-3-phenylpropyl]tridecanamide (i.e. N-((2S,3R)-1,3-dihydroxy-4-phenylbutan-2-yl)tridecanamide, synthetic sphingosine analogue, specific inhibition of isozymes SphK1 and SphK2) [Kim 2005]; N-[(1S,2R)-2-hydroxy-3-phenyl-1-(pyrrolidin-1-ylmethyl)propyl]octadecanamide (i.e. N-((2S,3R)-3-hydroxy-4-phenyl-1-(pyrrolidin-1-yl)butan-2-yl)stearamide, synthetic sphingosine analogue, specific inhibition of isozymes SphK1 and SphK2) [Kim 2005]; N-[(1S,2S)-2-hydroxy-1-(hydroxymethyl)-3-phenylpropyl]hexadecanamide (i.e. N-((2S,3S)-1,3-dihydroxy-4-phenylbutan-2-yl)palmitamide, synthetic sphingosine analogue, specific inhibition of isozymes SphK1 and SphK2) [Kim 2005]; N-[(1S,2S)-2-hydroxy-1-(morpholin-4-ylmethyl)-3-phenylpropyl]decanamide (i.e. N-((2S,3S)-3-hydroxy-1-morpholino-4-phenylbutan-2-yl)decanamide, synthetic sphingosine analogue, specific inhibition of isozymes SphK1 and SphK2) [Kim 2005]; N-[(1S,2S)-2-hydroxy-3-phenyl-1-(pyrrolidin-1-ylmethyl)propyl]decanamide (i.e. N-((2S,3S)-3-hydroxy-4-phenyl-1-(pyrrolidin-1-yl)butan-2-yl)decanamide, synthetic sphingosine analogue, specific inhibition of isozymes SphK1 and SphK2) [Kim 2005]; N-[(1S,2S)-2-hydroxy-3-phenyl-1-(pyrrolidin-1-ylmethyl)propyl]octadecanamide (i.e. N-((2S,3S)-3-hydroxy-4-phenyl-1-(pyrrolidin-1-yl)butan-2-yl)stearamide, synthetic sphingosine analogue, specific inhibition of isozymes SphK1 and SphK2) [Kim 2005]; isozyme SPHK2 is inhibited by high ionic strength [Baumruker 2005]; Triton X-100 (isozyme SPHK2) [Baumruker 2005]; 2-(p-hydroxyanilino)-4-(p-chlorophenyl) thiazole (0.005 mM) [Kono 2007]; N,N-dimethylsphingosine (0.005 mM) [Kono 2007]; 2-(p-hydroxyanilino)-4-(p-chlorophenyl)thiazole [Cuvillier 2007]; B5354c [Cuvillier 2007]; camptothecin [Cuvillier 2007]; dimethylsphingosine (potent competitive inhibitor) [Cuvillier 2007]; DL-threo-dihydrosphingosine (potent competitive inhibitor) [Cuvillier 2007]; docetaxel [Cuvillier 2007]; F-12509A [Cuvillier 2007]; S-12183a [Cuvillier 2007]; S-12183b [Cuvillier 2007]; N,N-dimethylsphingosine (0.01 mM) [Akao 2006]; KCl (1 mM) [Huwiler 2006]; not inhibited by KCl [Huwiler 2006]; 2-(p-hydroxyanilino)-4-(p-chlorophenyl)thiazole (0.001-0.008 mM, specific inhibition) [Francy 2007]
Inhibitors (-) in Homo sapiens: bovine serum albumin [Taha 2006b]; Cu2+ [Taha 2006b]; dimethylsphingosine (noncompetitive inhibitor) [Taha 2006b]; DL-threo-dihydrosphinganine (competitive inhibitor) [Taha 2006b]; DL-threo-dihydrosphingosine (competitive inhibitor) [Taha 2006b]; Fe2+ [Taha 2006b]; KCl (increasing KCl concentration profoundly inhibits activity) [Taha 2006b]; NaCl (increasing NaCl concentration profoundly inhibits activity) [Taha 2006b]; Triton X-100 [Taha 2006b]; Zn2+ [Taha 2006b]; erythro-dihydrosphingosine (0.025 mM, dose-dependent inhibition) [Kusner 2007]; (2R,3S,4E)-N-methyl-5-(4'-pentylphenyl)-2-aminopent-4-ene-1,3-diol (potent, water-soluble, isoenzyme-specific inhibitor of SphK1. The inhibitor decreases growth and survival of human leukemia U937 and Jurkat cells, and enhances apoptosis and cleavage of Bcl-2. Lethality of SK1-I is reversed by caspase inhibitors and by expression of Bcl-2. The specific inhibitor of SphK1 warrants attention as potential addition to the therapeutic armamentarium in leukemia) [Paugh 2008a]; sphingosine kinase inhibitor II [Leroux 2007]; 3-O-sulfogalactosylceramide (endogenous glycolipid sulfatide, binds to and inhibits the activity of isoform Sphk2 and the closely related ceramide kinase Cerk, but not isoform Sphk1. The lipid binding domain is mapped to the N-terminus of Sphk2, residues 1-175, a region of sequence that is absent in Sphk1, but aligns with a pleckstrin homology domain in Cerk) [Don 2009]; galactosylceramide (0.01 mM, isoform SphK2, 84% of initial activity, isoform SphK1, 109% of initial activity) [Don 2009]; galactosylceramide 3-sulphate (0.01 mM, isoform SphK2, 37% of initial activity, isoform SphK1, 156% of initial activity) [Don 2009]; isoform Sphk2 binds to phosphatidylinositol monophosphates but not to abundant cellular phospholipids [Don 2009]; phosphatidylinositol 4,5-bisphosphate (0.01 mM, isoform SphK2, 60% of initial activity, isoform SphK1, 90% of initial activity) [Don 2009]; phosphatidylinositol 4-phosphate (0.01 mM, isoform SphK2, 89% of initial activity, isoform SphK1, 175% of initial activity) [Don 2009]; (2R,3S)-2-[[(4-octylphenyl)amino]methyl]pyrrolidin-3-ol (inhibition of isoform Sk1) [Xiang 2009]; (2S)-2-amino-N-(4-octylphenyl)-4-hydroxybutanamide (inhibition of isoform Sk1) [Xiang 2009]; (2S,3R)-2-amino-N-(4-octylphenyl)-3-hydroxybutanamide (inhibition of isoform Sk1) [Xiang 2009]; (2S,3S)-3-hydroxy-N-(4-octylbenzyl)pyrrolidine-2-carboxamide (inhibition of isoform Sk1) [Xiang 2009]
Inhibitors (-) in Homo sapiens: (2S,3S)-3-hydroxy-N-(4-octylphenyl)pyrrolidine-2-carboxamide (inhibition of isoform Sk1) [Xiang 2009]; (2R,3S,4E)-N-methyl-5-(4-pentylphenyl)-2-aminopent-4-ene-1,3-diol (i.e. SK1-I, BML-258, isotype-specific SphK1 inhibitor. Treatment suppresses growth of LN229 and U373 glioblastoma cell lines and nonestablished human GBM6 cells. SK1-I also enhances glioblastoma multiforma cell death and inhibits their migration and invasion. Sk1-I enhances the survival of mice harboring LN229 intracranial tumors. SK1-I rapidly reduces phosphorylation of Akt but has no significant effect on activation of extracellular signal-regulated kinase 1/2) [Kapitonov 2009]; SKI-II (isoform Sk1-specific inhibitor. Treatment markedly attenuates 11,12-epoxy-(5Z,8Z,14Z)-eicosatrienoic acid-induced endothelial cell proliferation. 11,12-epoxy-(5Z,8Z,14Z)-eicosatrienoic acid-induced activation of Akt kinase and transactivation of the epidermal growth factor receptor are also inhibited by SKI-II) [Yan 2008]; DL-threo-dihydrosphingosine (treatment of Jurkat and U-937 cells induces apoptosis and produces dramatic increases in SphK1 expression, the latter being a result of apoptotic stress) [Gude 2008]; N,N-dimethylsphingosine (inhibition of both isoforms Sphk1 and Sphk2. Treatment of Jurkat and U-937 cells results ina large increase in expression of SphK1 concomitant with induction of apoptosis) [Gude 2008]; docetaxel (SphK1 inhibition by docetaxel is a two-step process involving an initial loss of enzyme activity followed by a decrease in SphK1 gene expression. Both pharmacological and siRNA-mediated SphK1 inhibition leads to a four-fold decrease in the docetaxel IC50 dose) [Sauer 2009]; B-5354c (SphK1 inhibitor, induces apoptosis in a caspase-dependent manner by tilting the ceramide/sphingosine 1-phosphate rheostat toward ceramide. Pharmacologic SphK1 inhibition with B-5354c sensitizes LNCaP and PC-3 cells to docetaxel and camptothecin, respectively. In vivo, camptothecin and B-5354c alone display a limited effect on tumor growth in PC-3 cells, whereas in combination there is a synergy of effect on tumor size with a significant increase in the ceramide to sphingosine 1-phosphate sphingolipid ratio) [Pchejetski 2008]; short-term androgen removal induces a rapid and transient SphK1 inhibition associated with a reduced cell growth in vitro and in vivo, an event that is not observed in the hormone-insensitive PC-3 cells. The addition of dihydrotestosterone to androgen-deprived LNCaP cells re-establishes cell proliferation, through an androgen receptor/PI3K/Akt dependent stimulation of SphK1, and inhibition of SphK1 can markedly impede the effects of dihydrotestosterone [Dayon 2009]

References:
[Stoffel 1973b] Stoffel, W.; Hellenbroich, B.; Heimann, G. Properties and specificities of sphingosine kinase from blood platelets (1973), Hoppe-Seyler's Z. Physiol. Chem., 354, 1311-1316.
[Pitson 2000] Pitson, S.M.; D'Andrea R.J.; Vandeleur, L.; Moretti, P.A.; Xia, P.; Gamble, J.R.; Vadas, M.A.; Wattenberg, B.W. Human sphingosine kinase: purification, molecular cloning and characterization of the native and recombinant enzymes (2000), Biochem. J., 350, 429-441.
[Liu 2000] Liu, H.; Sugiura, M.; Nava, V.E.; Edsall, L.C.; Kono, K.; Poulton, S.; Milstien, S.; Kohama, T.; Spiegel, S. Molecular cloning and functional characterization of a novel mammalian sphingosine kinase type 2 isoform (2000), J. Biol. Chem., 275, 19513-19520.
[Melendez 2000] Melendez, A.J.; Carlos-Dias, E.; Gosink, M.; Allen, J.M.; Takacs, L. Human sphingosine kinase: molecular cloning, functional characterization and tissue distribution (2000), Gene, 251, 19-26.
[Kono 2002] Kono, K.; Sugiura, M.; Kohama, T. Inhibition of recombinant sphingosine kinases by novel inhibitors of microbial origin, F-12509A and B-5354c (2002), J. Antibiot., 55, 99-103.
[Roberts 2004] Roberts, J.L.; Moretti, P.A.B.; Darrow, A.L.; Derian, C.K.; Vadas, M.A.; Pitson, S.M. An assay for sphingosine kinase activity using biotinylated sphingosine and streptavidin-coated membranes (2004), Anal. Biochem., 331, 122-129.
[Meacci 2004] Meacci, E.; Cencetti, F.; Donati, C.; Nuti, F.; Becciolini, L.; Bruni, P. Sphingosine kinase activity is required for sphingosine-mediated phospholipase D activation in C2C12 myoblasts (2004), Biochem. J., 381, 655-663.
[Kim 2005] Kim, J.W.; Kim, Y.W.; Inagaki, Y.; Hwang, Y.A.; Mitsutake, S.; Ryu, Y.W.; Lee, W.K.; Ha, H.J.; Park, C.S.; Igarashi, Y. Synthesis and evaluation of sphingoid analogs as inhibitors of sphingosine kinases (2005), Bioorg. Med. Chem., 13, 3475-3485.
[Kee 2005] Kee, T.H.; Vit, P.; Melendez, A.J. Sphingosine kinase signalling in immune cells (2005), Clin. Exp. Pharmacol. Physiol., 32, 153-161.
[Baumruker 2005] Baumruker, T.; Bornancin, F.; Billich, A. The role of sphingosine and ceramide kinases in inflammatory responses (2005), Immunol. Lett., 96, 175-185.
[Billich 2003] Billich, A.; Bornancin, F.; Devay, P.; Mechtcheriakova, D.; Urtz, N.; Baumruker, T. Phosphorylation of the immunomodulatory drug FTY720 by sphingosine kinases (2003), J. Biol. Chem., 278, 47408-47415.
[Kono 2007] Kono, Y.; Nishiuma, T.; Nishimura, Y.; Kotani, Y.; Okada, T.; Nakamura, S.; Yokoyama, M. Sphingosine kinase 1 regulates differentiation of human and mouse lung fibroblasts mediated by TGF-beta1 (2007), Am. J. Respir. Cell Mol. Biol., 37, 395-404.
[Cuvillier 2007] Cuvillier, O. Sphingosine kinase-1 - a potential therapeutic target in cancer (2007), Anticancer Drugs, 18, 105-110.
[Akao 2006] Akao, Y.; Banno, Y.; Nakagawa, Y.; Hasegawa, N.; Kim, T.J.; Murate, T.; Igarashi, Y.; Nozawa, Y. High expression of sphingosine kinase 1 and S1P receptors in chemotherapy-resistant prostate cancer PC3 cells and their camptothecin-induced up-regulation (2006), Biochem. Biophys. Res. Commun., 342, 1284-1290.
[Huwiler 2006] Huwiler, A.; Doell, F.; Ren, S.; Klawitter, S.; Greening, A.; Roemer, I.; Bubnova, S.; Reinsberg, L.; Pfeilschifter, J. Histamine increases sphingosine kinase-1 expression and activity in the human arterial endothelial cell line EA.hy 926 by a PKC-alpha-dependent mechanism (2006), Biochim. Biophys. Acta, 1761, 367-376.
[Francy 2007] Francy, J.M.; Nag, A.; Conroy, E.J.; Hengst, J.A.; Yun, J.K. Sphingosine kinase 1 expression is regulated by signalling through PI3K, AKT2, and mTOR in human coronary artery smooth muscle cells (2007), Biochim. Biophys. Acta, 1769, 253-265.
[Doell 2007] Doell, F.; Pfeilschifter, J.; Huwiler, A. Prolactin upregulates sphingosine kinase-1 expression and activity in the human breast cancer cell line MCF7 and triggers enhanced proliferation and migration (2007), Endocr. Relat. Cancer, 14, 325-335.
[Taha 2006a] Taha, T.A.; El-Alwani, M.; Hannun, Y.A.; Obeid, L.M. Sphingosine kinase-1 is cleaved by cathepsin B in vitro: Identification of the initial cleavage sites for the protease (2006), FEBS Lett., 580, 6047-6054.
[Leclerq 2006] Leclerq, T.M.; Pitson, S.M Cellular signalling by sphingosine kinase and sphingosine 1-phosphate (2006), IUBMB Life, 58, 467-472.
[Taha 2006b] Taha, T.A.; Hannun, Y.A.; Obeid, L.M. Sphingosine kinase: biochemical and cellular regulation and role in disease (2006), J. Biochem. Mol. Biol., 39, 113-131.
[Don 2007] Don, A.S.; Martinez-Lamenca, C.; Webb, W.R.; Proia, R.L.; Roberts, E.; Rosen, H. Essential requirement for sphingosine kinase 2 in a sphingolipid apoptosis pathway activated by FTY720 analogues (2007), J. Biol. Chem., 282, 15833-15842.
[Kusner 2007] Kusner, D.J.; Thompson, C.R.; Melrose, N.A.; Pitson, S.M.; Obeid, L.M.; Iyer, S.S. The localization and activity of sphingosine kinase 1 are coordinately regulated with actin cytoskeletal dynamics in macrophages (2007), J. Biol. Chem., 282, 23147-23162.
[Radeff-Huang 2007] Radeff-Huang, J.; Seasholtz, T.M.; Chang, J.W.; Smith, J.M.; Walsh, C.T.; Brown, J.H. Tumor necrosis factor-alpha-stimulated cell proliferation is mediated through sphingosine kinase-dependent Akt activation and cyclin D expression (2007), J. Biol. Chem., 282, 863-870.
[Zhi 2006] Zhi, L.; Leung, B.P.; Melendez, A.J. Sphingosine kinase 1 regulates pro inflammatory responses triggered by TNFalpha in primary human monocytes (2006), J. Cell. Physiol., 208, 109-115.
[Kohno 2006] Kohno, M.; Momoi, M.; Oo, M.L.; Paik, J.H.; Lee, Y.M.; Venkataraman, K.; Ai, Y.; Ristimaki, A.OP.; Fyrst, H.; Sano, H.; Rosenberg, D.; Saba, J.D.; Proia, R.L.; Hla1, T. Intracellular role for sphingosine kinase 1 in intestinal adenoma cell proliferation (2006), Mol. Cell. Biol., 26, 7211-7223.
[Paugh 2008a] Paugh, S.W.; Paugh, B.S.; Rahmani, M.; Kapitonov, D.; Almenara, J.A.; Kordula, T.; Milstien, S.; Adams, J.K.; Zipkin, R.E.; Grant, S.; Spiegel, S. A selective sphingosine kinase 1 inhibitor integrates multiple molecular therapeutic targets in human leukemia (2008), Blood, 112, 1382-1391.
[Leroux 2007] Leroux, M.E.; Auzenne, E.; Evans, R.; Hail, N.; Spohn, W.; Ghosh, S.C.; Farquhar, D.; McDonnell, T.; Klostergaard, J. Sphingolipids and the sphingosine kinase inhibitor, SKI II, induce BCL-2-independent apoptosis in human prostatic adenocarcinoma cells (2007), Prostate, 67, 1699-1717.
[Don 2009] Don, A.S.; Rosen, H. A lipid binding domain in sphingosine kinase 2 (2009), Biochem. Biophys. Res. Commun., 380, 87-92.
[Xiang 2009] Xiang, Y.; Asmussen, G.; Booker, M.; Hirth, B.; Kane, J.L.; Liao, J.; Noson, K.D.; Yee, C. Discovery of novel sphingosine kinase 1 inhibitors (2009), Bioorg. Med. Chem. Lett., 19, 6119-6121.
[Foss 2009] Foss, F.W.; Mathews, T.P.; Kharel, Y.; Kennedy, P.C.; Snyder, A.H.; Davis, M.D.; Lynch, K.R.; Macdonald, T.L. Synthesis and biological evaluation of sphingosine kinase substrates as sphingosine-1-phosphate receptor prodrugs (2009), Bioorg. Med. Chem., 17, 6123-6136.
[Kapitonov 2009] Kapitonov, D.; Allegood, J.C.; Mitchell, C.; Hait, N.C.; Almenara, J.A.; Adams, J.K.; Zipkin, R.E.; Dent, P.; Kordula, T.; Milstien, S.; Spiegel, S. Targeting sphingosine kinase 1 inhibits Akt signaling, induces apoptosis, and suppresses growth of human glioblastoma cells and xenografts (2009), Cancer Res., 69, 6915-6923.
[Yan 2008] Yan, G.; Chen, S.; You, B.; Sun, J. Activation of sphingosine kinase-1 mediates induction of endothelial cell proliferation and angiogenesis by epoxyeicosatrienoic acids (2008), Cardiovasc. Res., 78, 308-314.
[Högenauer 2008] Högenauer, K.; Billich, A.; Pally, C.; Streiff, M.; Wagner, T.; Welzenbach, K.; Nussbaumer, P. Phosphorylation by sphingosine kinase 2 is essential for in vivo potency of FTY720 analogues (2008), ChemMedChem, 3, 1027-1029.
[Gude 2008] Gude, D.R.; Alvarez, S.E.; Paugh, S.W.; Mitra, P.; Yu, J.; Griffiths, R.; Barbour, S.E.; Milstien, S.; Spiegel, S. Apoptosis induces expression of sphingosine kinase 1 to release sphingosine-1-phosphate as a "come-and-get-me" signal (2008), FASEB J., 22, 2629-2638.
[Billich 2009] Billich, A.; Urtz, N.; Reuschel, R.; Baumruker, T. Sphingosine kinase 1 is essential for proteinase-activated receptor-1 signalling in epithelial and endothelial cells (2009), Int. J. Biochem. Cell Biol., 41, 1547-1555.
[Sauer 2009] Sauer, L.; Nunes, J.; Salunkhe, V.; Skalska, L.; Kohama, T.; Cuvillier, O.; Waxman, J.; Pchejetski, D. Sphingosine kinase 1 inhibition sensitizes hormone-resistant prostate cancer to docetaxel (2009), Int. J. Cancer, 125, 2728-2736.
[Hong 2008] Hong, J.H.; Youm, J.K.; Kwon, M.J.; Park, B.D.; Lee, Y.M.; Lee, S.I.; Shin, D.M.; Lee, S.H. K6PC-5, a direct activator of sphingosine kinase 1, promotes epidermal differentiation through intracellular Ca2+ signaling (2008), J. Invest. Dermatol., 128, 2166-2178.
[Schnitzer 2009] Schnitzer, S.E.; Weigert, A.; Zhou, J.; Bruene, B. Hypoxia enhances sphingosine kinase 2 activity and provokes sphingosine-1-phosphate-mediated chemoresistance in A549 lung cancer cells (2009), Mol. Cancer Res., 7, 393-401.
[Pchejetski 2008] Pchejetski, D.; Doumerc, N.; Golzio, M.; Naymark, M.; Teissie, J.; Kohama, T.; Waxman, J.; Malavaud, B.; Cuvillier, O. Chemosensitizing effects of sphingosine kinase-1 inhibition in prostate cancer cell and animal models (2008), Mol. Cancer Ther., 7, 1836-1845.
[Maceyka 2008] Maceyka, M.; Alvarez, S.E.; Milstien, S.; Spiegel, S. Filamin A links sphingosine kinase 1 and sphingosine-1-phosphate receptor 1 at lamellipodia to orchestrate cell migration (2008), Mol. Cell. Biol., 28, 5687-5697.
[Dayon 2009] Dayon, A.; Brizuela, L.; Martin, C.; Mazerolles, C.; Pirot, N.; Doumerc, N.; Nogueira, L.; Golzio, M.; Teissie, J.; Serre, G.; Rischmann, P.; Malavaud, B.; Cuvillier, O. Sphingosine kinase-1 is central to androgen-regulated prostate cancer growth and survival (2009), PLoS ONE, 4, e8048.
[Dickinson 2015] Dickinson, A.; Meyer, M.; Pawlak, E.; Gomez, S.; Jaspers, I.; Allbritton, N. Analysis of sphingosine kinase activity in single natural killer cells from peripheral blood (2015), Integr. Biol., 7, 392-401.
[Adada 2013] Adada, M.M.; Orr-Gandy, K.A.; Snider, A.J.; Canals, D.; Hannun, Y.A.; Obeid, L.M.; Clarke, C.J. Sphingosine kinase 1 regulates tumor necrosis factor-mediated RANTES induction through p38 mitogen-activated protein kinase but independently of nuclear factor kappaB activation (2013), J. Biol. Chem., 288, 27667-27679.
[Baek 2013] Baek, D.; MacRitchie, N.; Anthony, N.; MacKay, S.; Pyne, S.; Pyne, N.; Bittman, R. Structure-activity relationships and molecular modeling of sphingosine kinase inhibitors (2013), J. Med. Chem., 56, 9310-9327.
[Patwardhan 2015] Patwardhan, N.N.; Morris, E.A.; Kharel, Y.; Raje, M.R.; Gao, M.; Tomsig, J.L.; Lynch, K.R.; Santos, W.L. Structure-activity relationship studies and in vivo activity of guanidine-based sphingosine kinase inhibitors: discovery of SphK1- and SphK2-selective inhibitors (2015), J. Med. Chem., 58, 1879-1899.
[Wang 2013] Wang, Z.; Min, X.; Xiao, S.H.; Johnstone, S.; Romanow, W.; Meininger, D.; Xu, H.; Liu, J.; Dai, J.; An, S.; Thibault, S.; Walker, N. Molecular basis of sphingosine kinase 1 substrate recognition and catalysis (2013), Structure, 21, 798-809.
[Congdon 2016] Congdon, M.D.; Kharel, Y.; Brown, A.M.; Lewis, S.N.; Bevan, D.R.; Lynch, K.R.; Santos, W.L. Structure-activity relationship studies and molecular modeling of naphthalene-based sphingosine kinase 2 inhibitors (2016), ACS Med. Chem. Lett., 7, 229-234 .
[Kashem 2016] Kashem, M.; Kennedy, C.; Fogarty, K.; Dimock, J.; Zhang, Y.; Sanville-Ross, M.; Skow, D.; Brunette, S.; Swantek, J.; Hummel, H.; Swindle, J.; Nelson, R. A high-throughput genetic complementation assay in yeast cells identified selective inhibitors of sphingosine kinase 1 not found using a cell-free enzyme assay (2016), Assay Drug Dev. Technol., 14, 39-49 .
[Vettorazzi 2020] Vettorazzi, M.; Insuasty, D.; Lima, S.; Gutierrez, L.; Nogueras, M.; Marchal, A.; Abonia, R.; Andujar, S.; Spiegel, S.; Cobo, J.; Enriz, R. Design of new quinolin-2-one-pyrimidine hybrids as sphingosine kinases inhibitors (2020), Bioorg. Chem., 94, 103414 .
[Tangadanchu 2020] Tangadanchu, V.K.R.; Jiang, H.; Yu, Y.; Graham, T.J.A.; Liu, H.; Rogers, B.E.; Gropler, R.; Perlmutter, J.; Tu, Z. Structure-activity relationship studies and bioactivity evaluation of 1,2,3-triazole containing analogues as a selective sphingosine kinase-2 inhibitors (2020), Eur. J. Med. Chem., 206, 112713 .
[Nishino 2019] Nishino, S.; Yamashita, H.; Tamori, M.; Mashimo, M.; Yamagata, K.; Nakamura, H.; Murayama, T. Translocation and activation of sphingosine kinase 1 by ceramide-1-phosphate (2019), J. Cell. Biochem., 120, 5396-5408 .
[Worrell 2019] Worrell, B.L.; Brown, A.M.; Santos, W.L.; Bevan, D.R. In silico characterization of structural distinctions between isoforms of human and mouse sphingosine kinases for accelerating drug discovery (2019), J. Chem. Inf. Model., 59, 2339-2351 .